Detection of Pleiotropy through a Phenome-Wide Association Study (PheWAS) of Epidemiologic Data as Part of the Environmental Architecture for Genes Linked to Environment (EAGLE) Study
Detection of Pleiotropy through a Phenome-Wide Association Study (PheWAS) of Epidemiologic Data as Part of the Environmental Architecture for Genes Linked to Environment (EAGLE) Study. Molly A. Hall, et al. PLoS Genet. 2014 Dec;10(12):e1004678. PMC4256091, Figure 10

The LIPC SNP rs1800588 was associated with folate levels, the LPL SNP rs328 was associated with HDL cholesterol, and both of these genes are in the glycerolipid metabolism KEGG pathway in Mexican Americans. The APOA5 SNP rs135506, associated with triglyceride levels in our study, shares the PPAR signaling pathway along with LPL.

Possible Homo sapiens genes, matched automatically to the figure's text: PPARG, PPARD, APOA2, APOE, LPL, PPARA, APOA1, CLU, LIPC, ALB
